Viridiplantae: enzymatic reactions outside pathways, EC 2.3 (part 2 of 3)

Source: PlantCyc

Reactions (part 2 of 3):
- sinapoyl-CoA + 16-hydroxypalmitate <=> coenzyme A + 16-sinapoyloxypalmitate (EC 2.3.1.188; RXN-13728)
   enzyme: omega-hydroxypalmitate O-sinapoyl transferase [Arabidopsis thaliana], encoded by AT3G48720; evidence: PMID 22158675, 16289150. Note: DCF (Deficient in Cutin Ferulate) is a hydroxycinnamoyl transferase that plays a role in cutin biosynthesis. This cytosolic enzyme is a member of the large BAHD family of acyl-CoA-dependent acyl-transferases. Not surprisingly, its transcripts are expressed in the epidermal cells of aerial tissues where it participates in the production of aliphatic monomomers of the protective cuticle in Arabidopsis thaliana. Enzymatic activity and cell wall composition assays using dcf mutant plants suggests that the main function of this enzyme is to produce 16-feruloyloxypalmitate. The specificity of this enzyme was measured in vitro using purfied His-tagged DCF expressed in E.coli. The enzyme, using feruloyl-CoA, was most active on 16-hydroxypalmitate. It showed moderate activity with other ω-hydroxy fatty acids of comparable length, namely, 15-hydroxypentadecanoate and 17-hydroxy-hepadecanoic acid, however, these odd-numbered acids have not been observed in Arabidopsis thaliana cutin or suberin and are unlikely to be physiologically relevant. In addition, DCF showed little or no activity with longer chain (C20 and C22) and shorter chain (C12) ω-hydroxy fatty acids, as well as with other fatty acids, monolignols, and shikimic acid. Its activity with different hydroxycinnamate-CoA acyl donors demonstrated that DCF prefers sinapoyl-CoA to feruloyl-CoA, however, 16-feruloyloxypalmitate appears to be the most biologically relevant product in cutin. Aliphatic esters that contain p-coumarate have also been found in Arabidopsis cuticles, however, the low in vitro activity of DCF with 4-coumaroyl-CoA suggests that a different enzyme likely catalyzes the formation of these compounds in vivo. Interestingly, despite the 90% loss of ferulate from the leaves of dcf mutants, these plants appeared normal when evaluated for several cutin-related phenotypes including cuticle permeability, response to bacterial or necrotrophic fungal pathogens, and susceptibility to herbivore feeding, leaving open the question of how DCF may contribute to growth, development, abiotic stress tolerance, and defense in Arabidopsis.
- H+ + malonyl-CoA <=> octaketide SEK4 + coenzyme A + CO2 + H2O (EC 2.3.1; RXN-10734)
   enzyme: octaketide synthase [Aloe arborescens], encoded by OKS; evidence: PMID 16144421. Note: A cDNA clone was isolated from aloe plants by cDNA library screening. The cDNA was recombinantly expressed in E.coli and functionally characterized, the cDNA encodes a sequence, that shares 85-96% identity with the previously reported octaketide synthase. This enzymes produces the shunts SEK4 and SEK4b octoketides. The enzyme catalyzes the sequential condensations of eight molecules of malonyl-CoA to produce octaketides.
   enzyme: type III polyketide synthase [Aloe arborescens], encoded by PKS5; evidence: PMID 19348024. Note: A cDNA clone was isolated from aloe plants by cDNA library screening. The cDNA was recombinantly expressed in E.coli and functionally characterized, the cDNA encodes a sequence, PKS5 that shares 85-96% identity with the previously reported octaketide synthase. This enzymes produces the shunts SEK4 and SEK4b octoketides. The enzyme catalyzes the sequential condensations of eight molecules of malonyl-CoA to produce octaketides.
   enzyme: type III polyketide synthase [Aloe arborescens], encoded by PKS4; evidence: PMID 19348024. Note: A cDNA clone was isolated from aloe plants by cDNA library screening. The cDNA was recombinantly expressed in E.coli and functionally characterized, the cDNA encodes a sequence, PKS4, that shares 85-96% identity with the previously reported octaketide synthase. This enzymes produces the shunts SEK4 and SEK4b octoketides. The enzyme catalyzes the sequential condensations of eight molecules of malonyl-CoA to produce octaketides.
- an acetyl-[acp] + a malonyl-[acp] + H+ => ACP + an acetoacetyl-[acp] + CO2 (EC 2.3.1.41, 2.3.1.179; 3-OXOACYL-ACP-SYNTH-BASE-RXN)
   enzyme: 3-oxoacyl-[acyl-carrier protein] synthase [Arabidopsis thaliana], encoded by KASII (AT1G74960)
- feruloylacetyl-CoA + feruloyl-CoA + H2O => curcumin + coenzyme A + CO2 (EC 2.3.1.217; RXN-11226)
   enzyme: curcumin synthase [Curcuma longa], encoded by CURS2; evidence: PMID 19622354, 12636085. Note: The CURS2 curcumin synthase enzyme was identified while searching for type III polyketide synthases and its substrate specificity was determined through in vitro experiments.The enzyme appears to prefer feruloyl-CoA as a starter substrate, though it can also act with p-coumaroyl-CoA. The expected biological diketide substrates of CURS2 could not be readily used in an assay so its kinetic parameters were measured using the artificial substrate cinnamoyl-diketide-NAC. Using feruloyl-CoA, the kcat and Km values were 0.41 +/- 0.11 min^-1 and 4.3 +/- 1.0 μM. For p-coumaroyl-CoA with the same artificial substrate, the kcat and Km values were 0.94 +/- 0.05 min^-1 and 89 +/- 4 μM. This enzymatic profile matches that of CURS1 quite closely, but differs from CURS3 [PMID 19258320, 19622354]. The temperature optimum for this enzyme is ~45 degrees and its pH optimum is near 8. Additional experiments performed in vitro using both CURS2 and the upstream enzyme DCS together indicate that these enzymes most likely work together to make curcumin. Bisdemethoxycurcumin can also be detected in this experimental system. The CURS2 transcript is expressed both in the leaves and rhizomes of Curcuma longa though the levels are higher in the rhizome which is consistent with the elevated levels of curcurminoids detected there. This matches the expression pattern of CURS1, but differs from the expression pattern of CURS3 [PMID 19258320, 19622354]. Type III polyketide synthases are generally homodimers of ketosynthase, but the dimerization of CURS2 has not been directly investigated to date. CURS2 has the canonical Cys-Asn-His catalytic triad found in other members of this enzyme family.
   enzyme: curcumin synthase [Curcuma longa], encoded by CURS3; evidence: PMID 19622354, 12636085. Note: The CURS3 curcumin synthase enzyme was identified while searching for type III polyketide synthases and its substrate specificity was determined through in vitro experiments. Unlike two related enzymes, CURS1 and CURS2, that show a preference for feruloyl-CoA as a starter substrate, CURS3 seems to act equally well with feruloyl-CoA and p-coumaroyl-CoA. The expected biological diketide substrates of CURS3 could not be readily used in an assay so its kinetic parameters were measured using the artificial substrate cinnamoyl-diketide-NAC. Using feruloyl-CoA, the kcat and Km values were 0.19 +/- 0.03 min^-1 and 2.2 +/- 1.1 μM. For p-coumaroyl-CoA with the same artificial substrate, the kcat and Km values were 0.36 +/- 0.03 min^-1 and 3.4 +/- 0.1 μM. This enzymatic profile matches that of CURS3 quite closely, but differs from CURS1 and CURS2 [PMID 19258320, 19622354]. The temperature optimum for this enzyme is ~45 degrees and its pH optimum is near 8. Additional experiments performed in vitro using both CURS3 and the upstream enzyme DCS together indicate that these enzymes most likely work together to make curcumin. Bisdemethoxycurcumin can also be detected in this experimental system. The CURS3 transcript is expressed both in the leaves and rhizomes of Curcuma longa. Although the levels of curcuminoids and CURS1 and CURS2 transcript are higher in the rhizome, the level of CURS3 transcript seems quite similar in the two organs. Type III polyketide synthases are generally homodimers of ketosynthase, but the dimerization of CURS3 has not been directly investigated to date. CURS3 has the canonical Cys-Asn-His catalytic triad found in other members of this enzyme family.
   enzyme: curcumin synthase [Curcuma longa], encoded by CURS1; evidence: PMID 19258320, 17932040, 12636085. Note: The CURS1 curcumin synthase enzyme was identified while searching for type III polyketide synthases and its substrate specificity was determined through in vitro experiments.The enzyme appears to prefer feruloyl-CoA as a starter substrate, though it can also act with p-coumaroyl-CoA. It also has much greater activity when incubated with an artifical deketide-CoA substrate than when it is incubated with starter substrates alone. This contrasts with the behavior of a similar type III polyketide synthase identified in rice. Enzymatic assays performed using p-coumaroyl-CoA or feruloyl-CoA indicated that CURS1 behavior can be plotted according to the Michaelis-Menten model. The expected biological diketide substrates of CURS could not be readily used in an assay so its kinetic parameters were measured using the artificial substrate cinnamoyl-diketide-NAC. Using feruloyl-CoA, the kcat and Km values were 1.1 +/- 0.4 min^-1 and 18.5 +/- 5 μM. For p-coumaroyl-CoA with the same artificial substrate, the kcat and Km values were 0.85+/- 0.04 min^-1 and 189 +/- 6 μM. Kinetic parameters could not be measured for cinnamoyl-CoA because of the low level of enzymatic activity for this starter. Additional experiments performed in vitro using both CURS1 and the upstream enzyme DCS together indicate that these enzymes can work together to create curcumin at a rate of 1300 nmol/liter/hour. Small amounts of demethoxycurcumin and bisdemethoxycurcumin can also be detected in this experimental system. The CURS1 transcript is expressed both in the leaves and rhizomes of Curcuma longa though the levels are higher in the rhizome which is consistent with the elevated levels of curcurminoids detected there. Type III polyketide synthases are generally homodimers of ketosynthase, but the dimerization of CURS1 has not been directly investigated to date. CURS1 has the canonical Cys-Asn-His catalytic triad found in other members of this enzyme family.
- H+ + malonyl-CoA + (E)-cinnamoyl-CoA => pinocembrin chalcone + coenzyme A + CO2 (EC 2.3.1; RXN-7645)
   enzyme: pinocembrin chalcone synthase [Pinus densiflora], gene not recorded; inhibited by pinosylvin (noncompetitive), (2S)-pinocembrin (noncompetitive)
   enzyme: chalcone synthase [Sorghum bicolor], gene not recorded
   enzyme: chalcone synthase [Pinus sylvestris], encoded by G-9194
- 2,4-di(2-methyl)butanoyl-3-(4-methyl)pentanoyl-sucrose + isobutanoyl-CoA => 2,4-di(2-methyl)butanoyl-3-(4-methyl)pentanoyl-6-isobutanoyl-sucrose + coenzyme A (EC 2.3.1; RXN18C3-109)
   enzyme: sucrose-2-(2-methyl)butyryl-4-(2-methyl)butyryl-3-(4-methyl)pentanoyl-6-isobutyryltransferase [Petunia axillaris], encoded by ASAT4; evidence: PMID 28701351. Note: Using the four acylsugar acyltransferases (ASATs) characterized in Solanum lycopersicum as probe BLASTed against a de novo trichome enriched transcriptome assembly of Petunia axillaris, identified candidate genes for BAHD acyltransferases, which were highly expressed in Petunia trichomes. All four identified unigenes, i.e. Pax39119, Pax36474, Pax31629 and Pax21699 were separately silenced via virus-induced gene silencing (VIGS). The impact of the gene silencing on the quality and quantity of acylsucroses in Petunia axillaris was then determined through metabolic profiling. Silencing Pax21699 resulted in the reduction of acylsugar production of about 60%. In addition, the obtained acylsucrose metabolites of the mutants all lacked a single C5 acyl group indicating the involvement of the Pax21699 encoded protein in the attachment of the C5-acyl group to the pyranose ring of the sucrose backbone. The molecular function of Pax21699 was demonstrated in biochemical assays, in which the substrate specificity was determined. Only the Pax21699 encoded protein acylated triacylsucroses forming the respective tetraacylsucroses. This was demonstrated in biochemical assays containing triacylsucroses generated by the sequential action of ASAT1, ASAT2 and ASAT3. Pax21699, renamed accordingly to ASAT4, accepted two acyl-CoA donors, which were used to further decorate the three triacylsucrose intermediates formed in the sequential reactions of ASAT1-ASAT3. It was shown that the ASAT4 encoded protein acylated the 6-position of pyranose. ASAT4 of Petunia utilized both isobutanoyl-CoA and 2-methylbutanoyl-CoA, and formed either sucrose-2-(2-methyl)butyryl-4-(2-methyl)butyryl-3-(4-methyl)pentanoyl-6-isobutyrate, sucrose-2-(2-methyl)butyryl-4-(2-methyl)butyryl-3-(4-methyl)hexanoyl-6-isobutyrate and sucrose-2-(2-methyl)butyryl-4-(2-methyl)butyryl-3-(6-methyl)heptanoyl-6-isobutyrate when using the former or sucrose-2-(2-methyl)butyryl-4-(2-methyl)butyryl-3-(4-methyl)pentanoyl-6-(2-methyl)butyrate, sucrose-2-(2-methyl)butyryl-4-(2-methyl)butyryl-3-(5-methyl)hexanoyl-6-(2-methyl)butyrate and sucrose-2-(2-methyl)butyryl-4-(2-methyl)butyryl-3-(6-methyl)heptanoyl-6-(2-methyl)butyrate when fed with the latter. The in vitro generated tetraacylsucrose metabolites correspond with acylation patterns of major acylsugars isolated and characterized from various Petunia species.
- acetyl-CoA + malonyl-CoA + NADPH + H+ + dioxygen => 6-(2,4-dihydroxy-6-methylphenyl)-4-hydroxypyran-2-one + CO2 + coenzyme A + H2O + NADP+ (EC 2.3.1; RXN-10794)
   enzyme: hexaketide pyrone synthase [Plumbago indica], encoded by PKS; evidence: PMID 17229146. Note: A cDNA clone was isolated from the roots of plumbagin biosynthesis. The cDNA encoded a polyketide synthase, which was recombinantly expressed in E.coli and functionally characterized. The translated protein could catalyze the condensation of acetyl-CoA with 5 malonyl-CoA and produce an alpha pyrone. This novel PKS is involved in the biosynthesis of naphthoquinones.
- stearoyl-CoA + malonyl-CoA + 2 NAD(P)H + 3 H+ <=> arachidoyl-CoA + 2 NAD(P)+ + CO2 + coenzyme A + H2O (EC 2.3.1.119; ICOSANOYL-COA-SYNTHASE-RXN)
   enzyme: fatty acid elongase [Arabidopsis thaliana], encoded by AT1G04220; evidence: PMID 18786002. Note: Within the very long chain fatty acid elongase gene family, DAISY (At1G04220) is involved in root suberin biosynthesis by supplying chain elongated fatty acids as precursors of aliphatic suberin monomers. Suberin monomers, fatty acids and derivatives with a chain length longer than C20 were significantly reduced in DAISY knockout mutant plants. The mutants had significantly reduced root growth. DAISY is expressed in the root stele, senescing sepals, siliques abscission zones and chalazamicropyle region of seeds. The gene expression is induced by salt, drought and wound stress.
   enzyme: fatty acid elongase [Arabidopsis thaliana], encoded by CER6 (AT1G68530). Note: The seeds of Arabidopsis thaliana contain approximately 28% (w/w of total fatty acids) of very-long-chain fatty acids (VLCFAs), and the most common of those is gondoate (20:1). VLCFAs are synthesized as acyl-CoAs by the endoplasmic reticulum-localized elongase multiprotein complex. The so-called "condensing enzymes" are components of the elongase complex that catalyze the first reaction of the elongase cycle in which the two carbons that originate from malonyl-CoA are condensed to the growing acyl-CoA moiety. Studies have shown that in yeast two different condensing enzymes participate in the elongase complex, each with different specificity for the length of the acyl moiety. In Arabidopsis thaliana there appear to be even more enzymes that fulfil this role. 20 putative genes encoding for such enzymes have been identified. The CER6 gene from Arabidopsis thaliana appears to be involved in the production of C26 and longer VLCFAs for epicuticular waxes. Suppression of the gene in transgenic Arabidopsis plants nearly abolished stem wax accumulation, and resulted in conditional male sterility (the loss of pollen coat lipids can disrupt interactions with the stigma, inhibiting pollen hydration and causing sterility). In addition, the predominant VLCFA wax components found in the mutants were only 24 carbon long, while those found in natural waxes are up to 34 carbons in length, suggesting that CER6 is required for elongation of C24 VLCFAs. Thus, CER6 is believed to be the major condensing enzyme for stem wax and pollen coat lipid biosynthesis. The initial observations were confirmed by expression of the Arabidopsis CER6 gene in S. cerevisiae mutants lacking the indigenous long-chain 3-ketoacyl-CoA synthases. VLCFAs analysis of the complemented mutants detected only C24, C26 and C28 acids. The CER6 gene has been cloned and sequenced, and used for complementation of the original Arabidopsis mutants. CER6 is highly transcribed throughout development, exclusively in the epidermal cells. Light is essential for CER6 transcription, and osmotic stress and the presence of abscisic acid enhance CER6 transcript accumulation.
   enzyme: fatty acid elongase [Arabidopsis thaliana], encoded by AT1G25450, AT5G43760
   enzyme: fatty acid elongase [Arabidopsis thaliana], encoded by KCS1 (AT1G01120); evidence: PMID 10074711, 9263455, 9211877, 16765910. Note: The seeds of Arabidopsis thaliana contain approximately 28% (w/w of total fatty acids) of very-long-chain fatty acids (VLCFAs), and the most common of those is gondoate (20:1). VLCFAs are synthesized as acyl-CoAs by the endoplasmic reticulum-localized elongase multiprotein complex. The so-called "condensing enzymes" are components of the elongase complex that catalyze the first reaction of the elongase cycle in which the two carbons that originate from malonyl-CoA are condensed to the growing acyl-CoA moiety. Studies have shown that in yeast two different condensing enzymes participate in the elongase complex, each with different specificity for the length of the acyl moiety. In Arabidopsis thaliana there appear to be even more enzymes that fulfil this role. 20 putative genes encoding for such enzymes have been identified. The KCS1 gene from Arabidopsis thaliana was expressed in yeast and its function as a fatty acid elongase condensing enzyme confirmed. In elongation assays performed in yeast microsomes KCS1 showed greatest activity toward C18:0-CoA and had some activity with 20:0, 22:0, and 24:0 substrates. The analysis of a KCS1 mutant demonstrated large decreases in C26 to C30 wax alcohols and aldehydes, showing involvement of the KCS1 gene in very long chain fatty acid and wax biosynthesis in vegetative tissues. When the KCS1 gene was cloned with a His6 tag and purified, it was found that the purified enzyme was most active with 16:0, 16:1, 18:0, and 20:0, but had very little activity with 18:1 and acyl chains longer than C20. Taken together with the earlier findings, KCS1 likely catalyzes early elongation steps in wax biosynthesis.
- 2,4-di(2-methyl)butanoyl-3-(4-methyl)pentanoyl-sucrose + (2S)-2-methylbutanoyl-CoA => 2,4,6-tri(2-methyl)butanoyl-3-(4-methyl)pentanoyl-sucrose + coenzyme A (EC 2.3.1; RXN18C3-110)
   enzyme: sucrose-2-(2-methyl)butyryl-4-(2-methyl)butyryl-3-(4-methyl)pentanoyl-6-(2-methyl)butyryltransferase [Petunia axillaris], encoded by ASAT4; evidence: PMID 28701351. Note: Using the four acylsugar acyltransferases (ASATs) characterized in Solanum lycopersicum as probe BLASTed against a de novo trichome enriched transcriptome assembly of Petunia axillaris, identified candidate genes for BAHD acyltransferases, which were highly expressed in Petunia trichomes. All four identified unigenes, i.e. Pax39119, Pax36474, Pax31629 and Pax21699 were separately silenced via virus-induced gene silencing (VIGS). The impact of the gene silencing on the quality and quantity of acylsucroses in Petunia axillaris was then determined through metabolic profiling. Silencing Pax21699 resulted in the reduction of acylsugar production of about 60%. In addition, the obtained acylsucrose metabolites of the mutants all lacked a single C5 acyl group indicating the involvement of the Pax21699 encoded protein in the attachment of the C5-acyl group to the pyranose ring of the sucrose backbone. The molecular function of Pax21699 was demonstrated in biochemical assays, in which the substrate specificity was determined. Only the Pax21699 encoded protein acylated triacylsucroses forming the respective tetraacylsucroses. This was demonstrated in biochemical assays containing triacylsucroses generated by the sequential action of ASAT1, ASAT2 and ASAT3. Pax21699, renamed accordingly to ASAT4, accepted two acyl-CoA donors, which were used to further decorate the three triacylsucrose intermediates formed in the sequential reactions of ASAT1-ASAT3. It was shown that the ASAT4 encoded protein acylated the 6-position of pyranose. ASAT4 of Petunia utilized both isobutanoyl-CoA and 2-methylbutanoyl-CoA, and formed either sucrose-2-(2-methyl)butyryl-4-(2-methyl)butyryl-3-(4-methyl)pentanoyl-6-isobutyrate, sucrose-2-(2-methyl)butyryl-4-(2-methyl)butyryl-3-(4-methyl)hexanoyl-6-isobutyrate and sucrose-2-(2-methyl)butyryl-4-(2-methyl)butyryl-3-(6-methyl)heptanoyl-6-isobutyrate when using the former or sucrose-2-(2-methyl)butyryl-4-(2-methyl)butyryl-3-(4-methyl)pentanoyl-6-(2-methyl)butyrate, sucrose-2-(2-methyl)butyryl-4-(2-methyl)butyryl-3-(5-methyl)hexanoyl-6-(2-methyl)butyrate and sucrose-2-(2-methyl)butyryl-4-(2-methyl)butyryl-3-(6-methyl)heptanoyl-6-(2-methyl)butyrate when fed with the latter. The in vitro generated tetraacylsucrose metabolites correspond with acylation patterns of major acylsugars isolated and characterized from various Petunia species.
